Caption: The mechanism of T cell action on LN and the immunomodulatory mechanism of MSCs on T cells in LN, red box represents elevation, green box represents decrease, blue box represents pathway or signaling axis. The red up arrow represents an upward adjustment and the green down arrow a downward adjustment.
Paper: Immunomodulatory Activity of Mesenchymal Stem Cells in Lupus Nephritis: Advances and Applications. Jicui Li, et al. Front Immunol. 2022;13:843192. PMC8960601, F3
Pathway figure: Immunomodulatory Activity of Mesenchymal Stem Cells in Lupus Nephritis: Advances and Applications
